Virtual Cell model, repository virtualcell/vcdb: PI cycle Figure 4 & S4

cloned from 'PI cycle Figure 4 & S4' owned by user cherubim0521
cloned from 'FalkenburgerDicksonHille2013' owned by user hillelab
cloned from 'FDH2011' owned by user bfalken
model published as Falkenburger, Jensen, Hille, Journal of General Physiology, Feb. 2010. 
Application of Oxo-M is from t=100-130 s.
Activation of VSP is from t =100-102 s.

Compartments: EX; Ca_store; C; M; ERM

Species
- IP3_pipette [EX]: initial 0
- PI4P_M [M]: initial 4000
- PH_YFP_PIP2_M [M]: initial 0
- KCNQ_M [M]: initial 4
- inactiveIP3R [ERM]: initial 0
- IP3_PH_YFP_C [C]: initial 0
- PI_M [M]: initial 140000
- RLG_GDP_M [M]: initial 0
- RL_M [M]: initial 0
- GaGTP_PLC_M [M]: initial 0
- GaGTP_M [M]: initial 0
- RLGbeta_M [M]: initial 0
- Gbeta_M [M]: initial 0
- C1_dom_C [C]: initial 0
- K_C [C]: initial 100000
- Ca_C [C]: initial 0.13
- RGbeta_M [M]: initial 0
- R_M [M]: initial 500
- noninactiveIP3R [ERM]: initial 1
- boundPIP2_M [M]: initial (( - 1.0 + foldPIP2) * PIP2_M)
- IP3_LIBRAvIII_C [C]: initial 0
- LIBRAvIII_C [C]: initial 0
- G_GDP_M [M]: initial 40
- RG_GDP_M [M]: initial 0
- Ga_GDP_M [M]: initial 0
- DAG_M [M]: initial 2
- oxoM_EX [EX]: initial 0
- PA_2AG_M [M]: initial 0
- PLC_M [M]: initial 10
- PH_YFP_C [C]: initial 0
- PIP2_M [M]: initial 5000
- OxoM_conc_EX [EX]: initial 10
- Ca_Fura4F_C [C]: initial 0
- Ca_Ca_store [Ca_store]: initial 400
- Fura4F_C [C]: initial 0
- IP3_C [C]: initial 1e-06
- Palk_C1 [C]: initial 1
- Palk_C2 [C]: initial 0
- Palk_C3 [C]: initial 0
- Palk_O4 [C]: initial 0
- C1_DAG_M [M]: initial 0
- GaGDP_PLC_M [M]: initial 0
- K_EX [EX]: initial 0
- KCNQ_PIP2_M [M]: initial 0

Reactions
1. Cabind_Fura4F: Fura4F_C [C] + Ca_C [C] <=> Ca_Fura4F_C [C]
   rate = (((Kf * Fura4F_C) * Ca_C) - (Kr * Ca_Fura4F_C))
   with Kf = speed_Ca_Fura4F s-1.uM-1, Kr = (speed_Ca_Fura4F * kd_Fura4F) s-1, speed_Ca_Fura4F = 10 uM-1.s-1, kd_Fura4F = 0.77 uM
   in C
2. IP3_LibraVIII: IP3_C [C] + LIBRAvIII_C [C] <=> IP3_LIBRAvIII_C [C]
   rate = (((Kf * IP3_C) * LIBRAvIII_C) - (Kr * IP3_LIBRAvIII_C))
   with Kf = speed_LibraVIII s-1.uM-1, Kr = (speed_LibraVIII * KD_LibraVIII) s-1, speed_LibraVIII = 1 uM-1.s-1, KD_LibraVIII = 0.5 uM
   in C
3. PLC_on_PI4P: PI4P_M [M] <=> DAG_M [M]
   modifier: GaGTP_PLC_M [M]
   rate = (PI4P_M * (GaGTP_PLC_M * K_plc))
   in M
4. NE_RG: RG_GDP_M [M] <=> GaGTP_M [M] + RGbeta_M [M]
   rate = ((Kf * RG_GDP_M) - ((Kr * GaGTP_M) * RGbeta_M))
   with Kf = 1.5e-05 s-1, Kr = 0 um2.s-1.molecules-1
   in M
5. L1: R_M [M] + oxoM_EX [EX] <=> RL_M [M]
   rate = (((Kf * R_M) * oxoM_EX) - (Kr * RL_M))
   with Kf = KfL1 s-1.uM-1, Kr = KrL1 s-1
   in M
6. h_reaction_IP3Rinactivation: noninactiveIP3R [ERM] <=> inactiveIP3R [ERM]
   modifier: Ca_C [C]
   rate = - ((KD_inh_Ca_IP3R - ((Ca_C + KD_inh_Ca_IP3R) * h)) * Kon_Ca_IP3R)
   with KD_inh_Ca_IP3R = 0.2 uM, Kon_Ca_IP3R = 2.7 molecules.um-2.uM-1.s-1
   in ERM
7. PIP5K_5Pase: PI4P_M [M] <=> PIP2_M [M]
   rate = ((Kf * PI4P_M) - (Kr * PIP2_M))
   with Kf = (foldPIP2 * (((t < start) * k5K_rest) + ((t >= start) * (t <= end) * k5k_Oxo))) s-1, Kr = ((0.014 * foldPIP2) * (1.0 + (D_P * (exp(((start + 15.0 - t) / tau_d)) - 1.0) * ((start + 15.0) <= t) * (t < end)))) s-1, k5K_rest = 0.02 s-1, k5k_Oxo = (k5K_rest + ((stim_5k - k5K_rest + k5k_base) * scale5K * (1.0 - exp(((start - t) / tau_stim_5K_onset))))) s-1, scale5K = 1 1
   in M
8. NE_G: G_GDP_M [M] <=> GaGTP_M [M] + Gbeta_M [M]
   rate = ((Kf * G_GDP_M) - ((Kr * GaGTP_M) * Gbeta_M))
   with Kf = 1.5e-05 s-1, Kr = 0 um2.s-1.molecules-1
   in M
9. GTPase_Ga: GaGTP_M [M] <=> Ga_GDP_M [M]
   rate = (Kf * GaGTP_M)
   with Kf = 0.026 s-1
   in M
10. IP3deg_Palk: IP3_C [C] => (nothing)
   modifier: Ca_C [C]
   rate = (Kf * IP3_C)
   with Kf = (r_Palk_IP3ase * (k5P + (k3K * Ca_C * Ca_C / ((Ca_C * Ca_C) + (kdeg * kdeg))))) s-1, Kr = 0 uM.s-1, k3K = 40 s-1, r_Palk_IP3ase = 0 1, k5P = 0.005 s-1, kdeg = 0.4 uM
   in C
11. r12: Palk_C1 [C] <=> Palk_C2 [C]
   modifier: IP3_C [C]
   rate = ((Kf * Palk_C1) - (Kr * Palk_C2))
   with Kf = (q12 * perms2pers) s-1, Kr = (q21 * perms2pers) s-1, q12 = 0.74 1, q21 = ((VP21 / (1.0 + (kp21 * (IP3_nM ^ 3.0)))) + bp21) 1, VP21 = 0.0949 1, IP3_nM = (IP3_C * uM2nM) 1, bp21 = 0.11 1, kp21 = 5e-10 1
   in C
12. r23: Palk_C2 [C] <=> Palk_C3 [C]
   modifiers: IP3_C [C], Ca_C [C]
   rate = ((Kf * Palk_C2) - (Kr * Palk_C3))
   with Kf = (q23 * perms2pers) s-1, Kr = (q32 * perms2pers) s-1, q23 = (alpha23 * p23 * P23) 1, q32 = (alpha32 * p32 * P32) 1, p32 = (((V32 / ((k32 ^ 3.0) + (Ca_nM ^ 3.0))) + b32) * ((Vm32 * (Ca_nM ^ 7.0) / ((km32 ^ 7.0) + (Ca_nM ^ 7.0))) + bm32)) 1, P32 = ((VP32 * (IP3_nM ^ 3.0) / (1.0 + (kp32 * (IP3_nM ^ 3.0)))) + bp32) 1, alpha32 = 50 1, VP32 = 3e-12 1, IP3_nM = (ip3_Palk_scale_factor * IP3_C * uM2nM) 1, bp32 = 0 1, kp32 = 1.5e-10 1, b32 = 0.005 1, km32 = 150 1, V32 = 7e+06 1, bm32 = 0.03 1, k32 = 520 1, Ca_nM = (Ca_C * uM2nM) 1, Vm32 = 1.06 1, p23 = (a23 - (((V23 / ((k23 ^ 2.0) + (Ca_nM ^ 2.0))) + b23) * ((Vm23 * (Ca_nM ^ 5.0) / ((km23 ^ 5.0) + (Ca_nM ^ 5.0))) + bm23))) 1, P23 = ((VP23 / (1.0 + (kp23 * (IP3_nM ^ 3.0)))) + bp23) 1, alpha23 = 1000 1, bp23 = 0.001 1, VP23 = 0.162 1, kp23 = 5e-09 1, Vm23 = 0.3545 1, km23 = 72 1, b23 = 2.2 1, bm23 = 0.042 1, a23 = 0.977517 1, V23 = 1.08e-06 1, k23 = 2000 1, ip3_Palk_scale_factor = 1 1
   in C
13. r24: Palk_C2 [C] <=> Palk_O4 [C]
   rate = ((Kf * Palk_C2) - (Kr * Palk_O4))
   with Kf = q24 s-1, Kr = q42 s-1, q24 = (7.84 * perms2pers) s-1, q42 = (3.6 * perms2pers) s-1
   in C
14. PIP2_buffering: PIP2_M [M] <=> boundPIP2_M [M]
   rate = ((Kf * PIP2_M) - (Kr * boundPIP2_M))
   with Kf = (( - 1.0 + foldPIP2) * speed_buffering) s-1, Kr = speed_buffering s-1, speed_buffering = 1 s-1
   in M
15. L2beta: RGbeta_M [M] + oxoM_EX [EX] <=> RLGbeta_M [M]
   rate = (((Kf * RGbeta_M) * oxoM_EX) - (Kr * RLGbeta_M))
   with Kf = KfL2 s-1.uM-1, Kr = KrL2 s-1
   in M
16. NE_RLG: RLG_GDP_M [M] <=> RLGbeta_M [M] + GaGTP_M [M]
   rate = (Kf * RLG_GDP_M)
   with Kf = 0.65 s-1
   in M
17. NE_GaP: GaGDP_PLC_M [M] <=> GaGTP_PLC_M [M]
   rate = (4.7 * GaGDP_PLC_M)
   in M
18. PH_YFP_PIP2: PIP2_M [M] + PH_YFP_C [C] <=> PH_YFP_PIP2_M [M]
   rate = (((Kf * PIP2_M) * PH_YFP_C) - (Kr * PH_YFP_PIP2_M))
   with Kf = speed_PH_PIP2 s-1.uM-1, Kr = (KD_PH_PIP2 * speed_PH_PIP2) s-1
   in M
19. VSP: PIP2_M [M] <=> PI4P_M [M]
   rate = ((Kf * PIP2_M) - (Kr * PI4P_M))
   with Kf = (kVSP * foldPIP2) s-1, Kr = 0 s-1, kVSP = (VSPmax / (1.0 + exp((1.5 * qKT * (V - Vhalf))))) s-1, Vhalf = 0.1 V, V = (Vhold + (( - Vhold + Vstep) * (t > VSP_start) * (t < VSP_end))) V, VSPmax = 0 s-1, qKT = -40.5898 A.s3.kg-1.m-2, VSP_end = 150 s, Vstep = 0.1 V, Vhold = -0.06 V, VSP_start = 50 s
   in M
20. G1beta: R_M [M] + Gbeta_M [M] <=> RGbeta_M [M]
   rate = (((Kf * R_M) * Gbeta_M) - (Kr * RGbeta_M))
   with Kf = KfG1 um2.s-1.molecules-1, Kr = KrG1 s-1
   in M
21. DAGPase: DAG_M [M] <=> PA_2AG_M [M]
   rate = (Kf * DAG_M)
   with Kf = 5 s-1
   in M
22. PI4K_4Pase: PI_M [M] <=> PI4P_M [M]
   rate = ((Kf * PI_M) - (Kr * PI4P_M))
   with Kf = (foldPIP2 * ((K4_recover * (t > end)) + (K4_rest * (t < start)) + (K4_Oxo * (t >= start) * (t <= end)))) s-1, Kr = (0.03 * (1.0 + (D_P * (exp(((start + 15.0 - t) / tau_d)) - 1.0) * ((start + 15.0) <= t) * (t < end)))) s-1, K4_Oxo = (K4_rest + ((stim_4k - K4_rest + K4_base) * scale4K * (1.0 - exp(((start - t) / tau_stim_4K_onset))))) s-1, K4_rest = 0.00026 s-1, K4_recover = ((exp(((end - t) / tau_stim_recovery)) * scale4K * (stim_4k - K4_rest + K4_base)) + K4_rest) s-1, scale4K = 0.75 1, K4_base = 0.00023534 s-1, foldPIP2 = 3 1, tau_stim_recovery = 5 s
   in M
23. PH_YFP_IP3: PH_YFP_C [C] + IP3_C [C] <=> IP3_PH_YFP_C [C]
   rate = (((Kf * PH_YFP_C) * IP3_C) - (Kr * IP3_PH_YFP_C))
   with Kf = speed_PH_IP3 s-1.uM-1, Kr = (KD_PH_IP3 * speed_PH_IP3) s-1
   in C
24. IP3Pase_FDH: IP3_C [C] => (nothing)
   rate = (K_IP3ase * IP3_C)
   with K_IP3ase = (0.08 * r_FDH_IP3ase) s-1, r_FDH_IP3ase = 50 s-1
   in C
25. G2beta: RL_M [M] + Gbeta_M [M] <=> RLGbeta_M [M]
   rate = (((Kf * RL_M) * Gbeta_M) - (Kr * RLGbeta_M))
   with Kf = KfG2 um2.s-1.molecules-1, Kr = KrG2 s-1
   in M
26. PLCdiss: GaGDP_PLC_M [M] <=> Ga_GDP_M [M] + PLC_M [M]
   rate = ((Kf * GaGDP_PLC_M) - ((Kr * Ga_GDP_M) * PLC_M))
   with Kf = 0.71 s-1, Kr = 0 um2.s-1.molecules-1
   in M
27. L2: RG_GDP_M [M] + oxoM_EX [EX] <=> RLG_GDP_M [M]
   rate = (((Kf * RG_GDP_M) * oxoM_EX) - (Kr * RLG_GDP_M))
   with Kf = KfL2 s-1.uM-1, Kr = KrL2 s-1
   in M
28. PLCassoc: PLC_M [M] + GaGTP_M [M] <=> GaGTP_PLC_M [M]
   rate = (((Kf * PLC_M) * GaGTP_M) - (Kr * GaGTP_PLC_M))
   with Kf = 1 um2.s-1.molecules-1, Kr = 0 s-1
   in M
29. G1: G_GDP_M [M] + R_M [M] <=> RG_GDP_M [M]
   rate = (((Kf * G_GDP_M) * R_M) - (Kr * RG_GDP_M))
   with Kf = KfG1 um2.s-1.molecules-1, Kr = KrG1 s-1
   in M
30. PIP2bindKCNQ: KCNQ_M [M] + PIP2_M [M] <=> KCNQ_PIP2_M [M]
   rate = ((Kf * PIP2_M * KCNQ_M) - (Kr * KCNQ_PIP2_M))
   with Kr = (KD_PIP2_KCNQ * Kf) s-1, Kf = speed_PIP2_KCNQ um2.molecules-1.s-1, KD_PIP2_KCNQ = KA_PIP2_KCNQ molecules.um-2, KA_PIP2_KCNQ = 2000 molecules.um-2, speed_PIP2_KCNQ = 0.05 um2.molecules-1.s-1
   in M
31. PIP2hydr: PIP2_M [M] <=> IP3_C [C] + DAG_M [M]
   modifier: GaGTP_PLC_M [M]
   rate = (PIP2_M * (K_plc * foldPIP2 * GaGTP_PLC_M))
   in M
32. IP3_dialysis: IP3_pipette [EX] <=> IP3_C [C]
   rate = ((Kf * IP3_pipette) - (Kr * IP3_C))
   with Kf = (0.015 * (t > start) * k_pipette) molecules.um-2.s-1.uM-1, Kr = (0.015 * (t > start) * k_pipette) molecules.um-2.s-1.uM-1, k_pipette = 0 s-1
   in M
33. GTPase_GaP: GaGTP_PLC_M [M] <=> GaGDP_PLC_M [M]
   rate = (15.0 * GaGTP_PLC_M)
   in M
34. Oxo_appl: OxoM_conc_EX [EX] <=> oxoM_EX [EX]
   rate = ((Kf * OxoM_conc_EX) - (Kr * oxoM_EX))
   with Kf = (50.0 * (t > start) * (t < end)) s-1, Kr = (50.0 * (t > end)) s-1
   in EX
35. G2: RL_M [M] + G_GDP_M [M] <=> RLG_GDP_M [M]
   rate = (((Kf * RL_M) * G_GDP_M) - (Kr * RLG_GDP_M))
   with Kf = KfG2 um2.s-1.molecules-1, Kr = KrG2 s-1
   in M
36. reconstitution: Gbeta_M [M] + Ga_GDP_M [M] <=> G_GDP_M [M]
   rate = (Kf * Gbeta_M * Ga_GDP_M)
   with Kf = 1 um2.molecules-1.s-1
   in M
37. C1bindDAG: C1_dom_C [C] + DAG_M [M] <=> C1_DAG_M [M]
   rate = (((Kf * C1_dom_C) * DAG_M) - (Kr * C1_DAG_M))
   with Kf = speed_DAG_C1 s-1.uM-1, Kr = (KD_DAG_C1 * speed_DAG_C1) s-1
   in M
38. RyR_Palk: Ca_C [C] <=> Ca_Ca_store [Ca_store]
   rate = - (r_Palk * Palk_kRyR * PRyR * (Ca_Ca_store - Ca_C))
   with Palk_kRyR = 0.01 um.s-1, PRyR = (winf * (1.0 + ((Ca_C ^ 3.0) / (Kb ^ 3.0))) / (1.0 + ((Ka ^ 4.0) / (Ca_C ^ 4.0)) + ((Ca_C ^ 3.0) / (Kb ^ 3.0)))) 1, Ka = 0.372 uM, Kb = 0.636 uM, winf = ((1.0 + ((Ka ^ 4.0) / (Ca_C ^ 4.0)) + ((Ca_C ^ 3.0) / (Kb ^ 3.0))) / (1.0 + (1.0 / Kc) + ((Ka ^ 4.0) / (Ca_C ^ 4.0)) + ((Ca_C ^ 3.0) / (Kb ^ 3.0)))) 1, Kc = 0.0057 1
   in ERM
39. leak_Palk: Ca_C [C] <=> Ca_Ca_store [Ca_store]
   rate = - (r_Palk * Palk_ker * (Ca_Ca_store - Ca_C))
   with Palk_ker = 0.0001554 um.s-1
   in ERM
40. SERCA_Palk: Ca_C [C] <=> Ca_Ca_store [Ca_store]
   rate = (Palk_Vserca * r_Palk * (Ca_C ^ 2.0) / ((Kserca ^ 2.0) + (Ca_C ^ 2.0)))
   with Palk_Vserca = 1e-12 uM.um.s-1, Kserca = 0.4 uM
   in ERM
41. KCNQ2/3: K_EX [EX] <=> K_C [C]
   modifier: KCNQ_PIP2_M [M]
   rate = 0.0
   with carrierValence = 1 1, Popen = 0.5 1, surface = 1500 um2, drivingf = 0.055 V, Hill_gating = 2 1, conductance = 6.5 1.0E-12 S
   in M
42. ER_leak_flux_FDH: Ca_C [C] <=> Ca_Ca_store [Ca_store]
   rate = - (r_FDH * vL * (1.0 - (Ca_C / Ca_Ca_store)) * r_FDH)
   with vL = 0 uM.um.s-1
   in ERM
43. IP3R_flux_FDH: Ca_C [C] <=> Ca_Ca_store [Ca_store]
   modifier: IP3_C [C]
   rate = - (r_FDH * Jmax2 * (1.0 - (Ca_C / Ca_Ca_store)) * pow((h * IP3_C * Ca_C / (IP3_C + KD_IP3_IP3R) / (Ca_C + KD_act_Ca_IP3R)),3.0))
   with Jmax2 = 200 uM.um.s-1
   in ERM
44. SERCA_flux_FDH: Ca_C [C] <=> Ca_Ca_store [Ca_store]
   rate = (r_FDH * vP * (Ca_C ^ 2.0) / ((kP ^ 2.0) + (Ca_C ^ 2.0)))
   with kP = 1.3 uM, vP = 0.3 uM.um.s-1
   in ERM
45. IP3R_Palk: Ca_C [C] <=> Ca_Ca_store [Ca_store]
   modifier: Palk_O4 [C]
   rate = - (r_Palk * Palk_kIP3R * Palk_O4 * removeuM * (Ca_Ca_store - Ca_C))
   with Palk_kIP3R = 0.04 um.s-1
   in ERM

Parameters
KfL1 = (KrL1 / KL1) uM-1.s-1; KrL1 = 5.55556 s-1; KfG1 = (0.1 * KfG2) um2.molecules-1.s-1; KfG2 = 0.0026666 um2.molecules-1.s-1; KrG2 = 0.68 s-1; KfL2 = KfL1 uM-1.s-1; KrL2 = (KL2 * KfL2) s-1; allRL = (RL_M + RLG_GDP_M + RLGbeta_M) molecules.um-2; KrG1 = (KfG1 * KG1) s-1; alpha = 100 1; KL1 = 2 uM; KL2 = (KL1 / alpha) uM
KG1 = (KG2 * alpha) molecules.um-2; KG2 = (KrG2 / KfG2) molecules.um-2; allRGbeta = (RG_GDP_M + RLG_GDP_M + RLGbeta_M + RGbeta_M) molecules.um-2; allGabg = (G_GDP_M + RG_GDP_M + RLG_GDP_M) molecules.um-2; allGaPLC = (GaGTP_PLC_M + GaGDP_PLC_M) molecules.um-2; allPIP2M = (PIP2_M + KCNQ_PIP2_M + PH_YFP_PIP2_M + boundPIP2_M) molecules.um-2; allPH_cytoplasm = (PH_YFP_C + IP3_PH_YFP_C) uM; speed_PH_PIP2 = 1 uM-1.s-1; KD_PH_PIP2 = 2 uM; speed_PH_IP3 = 10 uM-1.s-1; KD_PH_IP3 = 0.1 uM; K_plc = (0.2 * decrease) um2.molecules-1.s-1
PLC_basal = 0 s-1; start = 120 s; end = 720 s; foldPIP2 = 3 1; KD_act_Ca_IP3R = 0.2 uM; KD_IP3_IP3R = 0.1 uM; IP3R = pow((h * IP3_C * Ca_C / (IP3_C + KD_IP3_IP3R) / (Ca_C + KD_act_Ca_IP3R)),3.0) 1; KD_DAG_C1 = 0.1 uM; speed_DAG_C1 = 0.2 uM-1.s-1; activePKC = (DAG_M * PIP2_M / ((DAG_M + (1000.0 * KD_DAG_C1)) * (PIP2_M + (1000.0 * KD_PH_PIP2)))) 1; h = (noninactiveIP3R / (noninactiveIP3R + inactiveIP3R)) 1; stim_4k = ((stim_4k_max / (1.0 + exp( - (277.77777777777777 * ( - 0.0175 + OxoMforKinases))))) * (1.0 + (stim_4K_delay * (1.0 - exp(((start + time_4K_delay - t) / tau_4K_delay))) * ((start + time_4K_delay) < t) * (t <= end)))) s-1
stim_4k_max = 0.0023647 s-1; stim_5K_max = 0.1819 s-1; stim_5k = ((stim_5K_max / (1.0 + exp( - (277.77777777777777 * ( - 0.0175 + OxoMforKinases))))) * (1.0 + (stim_5K_delay * (1.0 - exp(((start + time_5K_delay - t) / tau_5k_delay))) * ((start + time_5K_delay) < t) * (t <= end)))) s-1; tau_stim_4K_onset = 1 s; tau_stim_recovery = 5 s; k5k_base = 0.0181 s-1; OxoMforKinases = 0 uM; all_IP3 = (IP3_C + IP3_LIBRAvIII_C + IP3_PH_YFP_C) uM; r_FDH = 1 1; r_Palk = 0 1; perms2pers = 1000 s-1; uM2nM = 1000 uM-1
removeuM = 1 uM-1; stim_4K_delay = 0; time_4K_delay = 20; tau_4K_delay = 300; stim_5K_delay = 0; time_5K_delay = 20; tau_stim_5K_onset = 1; tau_5k_delay = 300; tau_Ga_PLC = 1 s; tau_PIP2_PLC = 1 s; tau_d = 130 s; decrease = (1.0 + (D_I * (exp(((start + 15.0 - t) / tau_d)) - 1.0) * ((start + 15.0) <= t) * (t <= end)))
D_I = 0 1; D_P = 0 s-1